Organism: Homo sapiens

Ligands in cell-cell communication lists:
1. NCAM1 (Neural cell adhesion molecule 1): listed by Baccin 2019 (via LIANA), Cellinker (via LIANA), ConnectomeDB2025, EMBRACE (via LIANA), HPMR (via LIANA), LIANA consensus, LRdb, NicheNet v1, NicheNet v2, OmniPath ligrecextra, Ramilowski 2015, connectomeDB2020, iTALK; plasma membrane ligand; literature supported; stimulation; PMID 16226035
2. NELL2 (Protein kinase C-binding protein NELL2): listed by CellPhoneDB v5, ConnectomeDB2025, LIANA consensus, NicheNet v2, OmniPath ligrecextra, connectomeDB2020; ligand-receptor; secreted ligand; PMID 26586761, 32198364
3. APP (Amyloid-beta precursor protein): listed by NicheNet v1; predicted
4. ESAM (Endothelial cell-selective adhesion molecule): listed by NicheNet v2
5. F11R (Junctional adhesion molecule A): listed by NicheNet v2
6. LY6G6F (Lymphocyte antigen 6 complex locus protein G6f): listed by NicheNet v2
7. ROBO1 (Roundabout homolog 1): listed by ConnectomeDB2025; PMID 16226035
8. [this receptor] (Roundabout homolog 3): listed by ConnectomeDB2025; PMID 16226035
9. SLIT2 (Slit homolog 2 protein): listed by NicheNet v1; predicted
10. SLIT3 (Slit homolog 3 protein): listed by ConnectomeDB2025; inferred from the human pair; PMID 29504949
11. TTR (Transthyretin): listed by Qiao 2014

Receptor: ROBO3
Protein name: Roundabout homolog 3